Automatic matches of the figure's words to Homo sapiens gene names (unchecked): TRIOBP

Caption: WTA is sequentially synthesized by a series of Tar enzymes on a bactoprenyl phosphate carrier on the inner leaflet of the cell membrane and eventually transported to the outer leaflet where it is cross-linked to peptidoglycan. See inset for details. Non-essential early steps in WTA biosynthesis are shown as green arrows, late stage conditionally essential steps are shown as purple arrows. Note, MnaA is highlighted by a dashed bidirectional green arrow, highlighting its novel functional role as an epimerase that interconverts UDP-GlcNAc and UDP-ManNAc, thus providing substrates for TarO and TarA, respectively. L638 is a Staphylococcal-specific TarG inhibitor []. Schematic has been adapted from [].
Paper: Chemical Genetic Analysis and Functional Characterization of Staphylococcal Wall Teichoic Acid 2-Epimerases Reveals Unconventional Antibiotic Drug Targets. Paul A. Mann, et al. PLoS Pathog. 2016 May;12(5):e1005585. PMC4856313, F1
Pathway figure: Chemical Genetic Analysis and Functional Characterization of Staphylococcal Wall Teichoic Acid 2-Epimerases Reveals Unconventional Antibiotic Drug Targets
